Signaling pathway of DNAM-1 receptor
Clinical Trials with Combination of Cytokine-Induced Killer Cells and Dendritic Cells for Cancer Therapy. Francesca Garofano, et al. Int J Mol Sci. 2019 Sep;20(17):4307. PMC6747410, Figure 1

Candidate Homo sapiens genes, from OCR of the figure and alias matching: FYN, VAV1, PLCG2
